RHEA:68672: 16alpha,17beta-estriol 16-O-(beta-D-glucuronate) + 3'-phosphoadenylyl sulfate = 16alpha,17beta-estriol 16-O-(3-sulfo-beta-D-glucuronate) + adenosine 3',5'-bisphosphate + H(+)

Participants:
- 16alpha,17beta-estriol 16-O-(beta-D-glucuronate) [estriol 16-O-(β-D-glucuronide)(1−)]: CHEBI:136650; formula C24H31O9, charge -1; SMILES C[C@]12CC[C@@H]3c4ccc(O)cc4CC[C@H]3[C@@H]1C[C@@H](O[C@@H]1O[C@H](C(=O)[O-])[C@@H](O)[C@H](O)[C@H]1O)[C@@H]2O
- 3'-phosphoadenylyl sulfate [3'-phosphonato-5'-adenylyl sulfate(4−)]: CHEBI:58339; formula C10H11N5O13P2S, charge -4; SMILES Nc1ncnc2c1ncn2[C@@H]1O[C@H](COP(=O)([O-])OS(=O)(=O)[O-])[C@@H](OP(=O)([O-])[O-])[C@H]1O
- 16alpha,17beta-estriol 16-O-(3-sulfo-beta-D-glucuronate) [estriol 16-O-(3-sulfo-β-D-glucuronide)(2−)]: CHEBI:178098; formula C24H30O12S, charge -2; SMILES C[C@]12CC[C@@H]3c4ccc(O)cc4CC[C@H]3[C@@H]1C[C@@H](O[C@@H]1O[C@H](C(=O)[O-])[C@@H](O)[C@H](OS(=O)(=O)[O-])[C@H]1O)[C@@H]2O
- adenosine 3',5'-bisphosphate [adenosine 3',5'-bismonophosphate(4−)]: CHEBI:58343; formula C10H11N5O10P2, charge -4; SMILES Nc1ncnc2c1ncn2[C@@H]1O[C@H](COP(=O)([O-])[O-])[C@@H](OP(=O)([O-])[O-])[C@H]1O
- H(+) [hydron]: CHEBI:15378; formula H, charge 1; SMILES [H+]
Reaction SMILES (left to right): [H][C@@]12CCC3=C(C=CC(O)=C3)[C@@]1([H])CC[C@]1(C)[C@@H](O)[C@H](O[C@@H]3O[C@H](C(=O)[O-])[C@@H](O)[C@H](O)[C@H]3O)C[C@@]21[H].NC1=NC=NC2=C1N=CN2[C@@H]1O[C@H](COP(=O)([O-])OS(=O)(=O)[O-])[C@@H](OP(=O)([O-])[O-])[C@H]1O>>[H][C@@]12CCC3=C(C=CC(O)=C3)[C@@]1([H])CC[C@]1(C)[C@@H](O)[C@H](O[C@@H]3O[C@H](C(=O)[O-])[C@@H](O)[C@H](OS(=O)(=O)[O-])[C@H]3O)C[C@@]21[H].NC1=NC=NC2=C1N=CN2[C@@H]1O[C@H](COP(=O)([O-])[O-])[C@@H](OP(=O)([O-])[O-])[C@H]1O.[H+]
Status: approved, chemically balanced.

Enzymes curated in Swiss-Prot (4 proteins, 4 organisms):
- Homo sapiens (Human): CHST10, Carbohydrate sulfotransferase 10 (O43529; physiological direction left-to-right; experimental; PMID:23269668)
- Mus musculus (Mouse): Chst10, Carbohydrate sulfotransferase 10 (Q6PGK7; physiological direction left-to-right; by similarity)
- Pongo abelii (Sumatran orangutan) (Pongo pygmaeus abelii): CHST10, Carbohydrate sulfotransferase 10 (Q5RBZ6; physiological direction left-to-right; by similarity)
- Rattus norvegicus (Rat): Chst10, Carbohydrate sulfotransferase 10 (O54702; physiological direction left-to-right; by similarity)

Literature: PMID:23269668
